MNXR184818: reaction in the MetaNetX namespace

Reaction: D-maltose (MNXM1106000) = D-glucose (MNXM1364061)
Not balanced or not checked.
Compounds:
- D-maltose (MNXM1106000; chebi:17306), C12H22O11, charge 0, SMILES OC[C@H]1O[C@H](O[C@H]2[C@H](O)[C@@H](O)C(O)O[C@@H]2CO)[C@H](O)[C@@H](O)[C@@H]1O
- D-glucose (MNXM1364061; chebi:4167), C6H12O6, charge 0, SMILES OC[C@H]1OC(O)[C@H](O)[C@@H](O)[C@@H]1O

The same reaction in each source database:
- ModelSEED rxn42841: D-Glucose = Maltose
